Nitrotoluene degradation (pathway)

ModelSEED model template for microbial. Each reaction is followed by the functional roles that bring it into a model.

2 NADPH + 2 H+ + Trinitrotoluene <=> H2O + 2 NADP + 4-Hydroxylamino-2,6-dinitrotoluene (rxn07804; gapfilling)
2 NADPH + 2 H+ + 4-Hydroxylamino-2,6-dinitrotoluene <=> H2O + 2 NADP + 2,4-Dihydroxylamino-6-nitrotoluene (rxn07805; conditional)
NADPH + H+ + 2,4-Dihydroxylamino-6-nitrotoluene <=> H2O + NADP + 4-Amino-2-hydroxylamino-6-nitrotoluene (rxn07806; conditional)
2 NADH + 2 H+ + Trinitrotoluene <=> H2O + 2 NAD + 4-Hydroxylamino-2,6-dinitrotoluene (rxn07807; gapfilling)
NADH + H+ + 4-Hydroxylamino-2,6-dinitrotoluene <=> H2O + NAD + 4-Amino-2,6-dinitrotoluene (rxn07808; conditional)
3 NADH + 3 H+ + 4-Amino-2,6-dinitrotoluene <=> 2 H2O + 3 NAD + 2,4-Diamino-6-nitrotoluene (rxn07836; conditional)
Acetyl-CoA + 2,4-Diamino-6-nitrotoluene <=> CoA + 4-Acetamido-2-amino-6-nitrotoluene (rxn07826; conditional)
2 NADH + 2 H+ + Trinitrotoluene <=> H2O + 2 NAD + 2-Hydroxylamino-4,6-dinitrotoluene (rxn07832; gapfilling)
NADH + H+ + 2-Hydroxylamino-4,6-dinitrotoluene <=> H2O + NAD + 2-Amino-4,6-dinitrotoluene (rxn07833; conditional)
3 NADH + 3 H+ + 2-Amino-4,6-dinitrotoluene <=> 2 H2O + 3 NAD + 2,6-Diamino-4-nitrotoluene (rxn07834; conditional)
3 NADH + 3 H+ + 2,4-DNT <=> 2 H2O + 3 NAD + 2-Amino-4-nitrotoluene (rxn16093; conditional)
3 NADH + 3 H+ + 2-Amino-4-nitrotoluene <=> 2 H2O + 3 NAD + 2,4-Diaminotoluene (rxn16092; conditional)
3 NADH + 3 H+ + 2,4-DNT <=> 2 H2O + 3 NAD + 4-Amino-2-nitrotoluene (rxn16094; conditional)
3 NADH + 3 H+ + 4-Amino-2-nitrotoluene <=> 2 H2O + 3 NAD + 2,4-Diaminotoluene (rxn16097; conditional)
NADH + O2 + H+ + 2,4-DNT <=> NAD + Nitrite + 4-Methyl-5-nitrocatechol (rxn16095; conditional)
NADPH + O2 + 4-Methyl-5-nitrocatechol <=> H2O + NADP + Nitrite + 2-Hydroxy-5-methylquinone (rxn16096; conditional)
NADH + 2 H+ + 2-Hydroxy-5-methylquinone => NAD + 2,4,5-Trihydroxytoluene (rxn16098; gapfilling)
O2 + 2,4,5-Trihydroxytoluene => H+ + cis,cis-2,4-Dihydroxy-5-methyl-6-oxo-2,4-hexadienoate (rxn16099; gapfilling)
H2O + cis,cis-2,4-Dihydroxy-5-methyl-6-oxo-2,4-hexadienoate => Pyruvate + H+ + (S)-Methylmalonate semialdehyde (rxn16100; conditional)
3 NADPH + 3 H+ + 2,4-DNT <=> 2 H2O + 3 NADP + 2-Amino-4-nitrotoluene (rxn16103; conditional)
3 NADPH + 3 H+ + 2-Amino-4-nitrotoluene <=> 2 H2O + 3 NADP + 2,4-Diaminotoluene (rxn16102; conditional)
3 NADPH + 3 H+ + 2,4-DNT <=> 2 H2O + 3 NADP + 4-Amino-2-nitrotoluene (rxn16104; conditional)
3 NADPH + 3 H+ + 4-Amino-2-nitrotoluene <=> 2 H2O + 3 NADP + 2,4-Diaminotoluene (rxn16105; conditional)
NADPH + H+ + 4-Hydroxylamino-2,6-dinitrotoluene <=> H2O + NADP + 4-Amino-2,6-dinitrotoluene (rxn07809; conditional)
2 NADH + 2 H+ + 4-Amino-2,6-dinitrotoluene <=> H2O + 2 NAD + 4-Amino-2-hydroxylamino-6-nitrotoluene (rxn07837; conditional)
3 NADH + 3 H+ + 2-Amino-4,6-dinitrotoluene <=> 2 H2O + 3 NAD + 2,4-Diamino-6-nitrotoluene (rxn07835; conditional)
2,4-Dihydroxylamino-6-nitrotoluene <=> 4-Amino-6-hydroxylamino-3-methyl-2-nitrophenol (rxn07838; gapfilling)
O2 + 4 4-Hydroxylamino-2,6-dinitrotoluene <=> 4 H2O + 2 2,2',6,6'-Tetranitro-4,4'-azoxytoluene (rxn11690; gapfilling)
O2 + 2 4-Hydroxylamino-2,6-dinitrotoluene + 2 2-Hydroxylamino-4,6-dinitrotoluene <=> 4 H2O + 2 2,4',6,6'-Tetranitro-2',4-azoxytoluene (rxn11691; gapfilling)
O2 + 4 2-Hydroxylamino-4,6-dinitrotoluene <=> 4 H2O + 2 4,4',6,6'-Tetranitro-2,2'-azoxytoluene (rxn11692; gapfilling)